DON toxicity to bovine renal epithelial cells
The Mycotoxin Deoxynivalenol Significantly Alters the Function and Metabolism of Bovine Kidney Epithelial Cells In Vitro. Jennifer R. Bailey, et al. Toxins (Basel). 2019 Oct;11(10):554. PMC6832441, Figure 6

Model of DON toxicity to bovine renal epithelial cells. (A) DON inhibits protein translation, which triggers a ribotoxic stress response involving activation of the mitogen-activated protein kinases (MAPK) pathways, possibly the extracellular signal-regulated kinases 1 and / MAPK (ERK1/2 MAPK) cascade which upregulates p21 and arrests cell cycle at S phase. (B) DON peroxidates both mitochondrial and cell membranes. The damage to mitochondrial membrane integrity induces the hypoxia-induced- factor (HIF) pathway described in renal cells, which would switch oxidative respiration to anaerobic glycolysis and promote fatty acid production. Simultaneously, damage to the cell membrane would induce osmoregulatory responses which would sequester free amino acids (leucine, isoleucine, valine, glutamine, glutamate, lysine, and alanine) while excreting osmolytes beta-alanine, taurine, and myo-inositol. Green metabolites were increased with DON exposure and orange metabolite were depleted with DON. Image components from Smart Servier Medical Art (Creative Commons license CC BY 4.0).
